PCBP3 (Homo sapiens): relations recorded in Comparative Toxicogenomics Database
Gene-to-gene relations here were derived automatically, often by joining two papers through a shared chemical. They need not mean that one gene acts on the other.

PCBP3 has its expression controlled by TGFB1 [PMID 30165855].
PCBP3 is affected by 17beta-estradiol [PMID 30165855]; 2,3,7,8-tetrachlorodibenzodioxine [PMID 22903824, 33387578]; Aflatoxin B2 alpha [PMID 30157460]; Arsenic [PMID 25304211]; CGP 52608 [PMID 28238834]; Resveratrol [PMID 23557933]; aflatoxin B1 [PMID 30157460]; all-trans-retinoic acid [PMID 33167477]; benzo[a]pyrene [PMID 27901495, 33278487]; bisphenol A [PMID 29275510, 31601247, 32156529, 33376534]; cadmium atom [PMID 35301059]; doxorubicin [PMID 29803840]; progesterone [PMID 20864642]; ribonucleotide; rotenone [PMID 29955902]; sodium arsenite [PMID 28589171]; trichostatin A [PMID 28542535]; valproic acid [PMID 25979313, 29154799].
PCBP3 is in a complex with RORA.